# tripartite motif-containing protein 2/3
KEGG ortholog K11997
Symbol: TRIM2_3

Diseases:
* Charcot-Marie-Tooth disease (H00264)

Functional classification:
* KEGG Orthology (KO) > Brite Hierarchies > Protein families: genetic information processing > Ubiquitin system
* Ubiquitin system > Ubiquitin ligases (E3) > Single Ring-finger type E3 > TRIM/RBCC proteins

Genes in model organisms:
* Homo sapiens (human): TRIM3, TRIM2
* Mus musculus (house mouse): Trim3, Trim2
* Drosophila melanogaster (fruit fly): brat
* Caenorhabditis elegans (nematode): nhl-1, nhl-3, ncl-1
* Rattus norvegicus (rat): Trim2, Trim3
* Danio rerio (zebrafish): trim2a, trim3b, trim2b, trim3a

References:
* Thompson S et al. Identification of a novel Bcl-2-interacting mediator of cell death (Bim) E3 ligase, tripartite motif-containing protein 2 (TRIM2), and its role in rapid ischemic tolerance-induced neuroprotection. J Biol Chem 286:19331-9 (2011) doi:10.1074/jbc.M110.197707
